Sterculia seed
KEGG drug D12017
Also called: Sterculiae semen

## Properties
Source: Sterculia scaphigera, Sterculia lychophora, Sterculia
Component: Mucilage, Galactose, D-Arabinose, Pentose

## Efficacy
Antidiarrheal, Intestinal regulator

## Classification
Anatomical Therapeutic Chemical (ATC) classification > A ALIMENTARY TRACT AND METABOLISM > A06 DRUGS FOR CONSTIPATION > A06A DRUGS FOR CONSTIPATION > A06AC Bulk-forming laxatives > A06AC03 Sterculia
Crude drugs > Dicot plants: rosids > Malvaceae (mallow family)

## Comment
Malvaceae (mallow family) Sterculia scaphigera, Sterculia lychophora mature seed (dried)
ATC code: A06AC03

## Cross-references
PubChem: 497620430
